# Ixazomib citrate (JAN/USAN)
KEGG drug D10131
Also called: Ninlaro (TN)

## Properties
- Formula: C20H23BCl2N2O9
- Exact mass: 516.0874
- Mol weight: 517.1216

## Efficacy
- Antineoplastic, Proteasome inhibitor

## Diseases
- Multiple myeloma

## Targets
- PSMB5

## Pathways of the targets
- Proteasome (hsa03050)

## Class
- Antineoplastic
- DG03134  Proteasome inhibitor

## Classification
- Anatomical Therapeutic Chemical (ATC) classification > L ANTINEOPLASTIC AND IMMUNOMODULATING AGENTS > L01 ANTINEOPLASTIC AGENTS > L01X OTHER ANTINEOPLASTIC AGENTS > L01XG Proteasome inhibitors > L01XG03 Ixazomib
- USP drug classification > Antineoplastics > Molecular Target Inhibitors > Ixazomib
- Therapeutic category of drugs in Japan > 4  Agents affecting cellular function > 42  Antineoplastics > 429  Miscellaneous > 4291  Other Antitumors
- Drug groups > Antineoplastic > DG03134  Proteasome inhibitor > DG01269  Ixazomib
- Target-based classification of drugs > Enzymes > Hydrolases (EC3) > Threonine peptidases > PSMB5
- New drug approvals in the USA [br08319.html] > New molecular entities and new therapeutic biological products
- New drug approvals in Europe [br08329.html] > European public assessment reports (EPAR) authorised medicine
- New drug approvals in Japan [br08318.html] > Drugs with new active ingredients
- New drug approvals in the USA, Europe and Japan [br08328.html] > Approval dates by FDA, EMA and PMDA

## Comment
- Therapeutic category: 4291
- ATC code: L01XG03
- Chemical structure group: DG01269
- Product (DG01269): D10131<JP/US>

## Cross-references
- CAS: 1239908-20-3
- PubChem: 135626849
- ChEBI: 90939
